Organism: Clostridium cellulolyticum H10
Source: RegPrecise 3
Regulator type: RNA regulatory element
Size: 1 genes in 1 operons
Method: comparative genomics reconstruction; positions are relative to the first gene's start codon

Regulated operons:
Operon rplS
  Element: GGATGGTCCTCTGCA... at -58 (score 27.9)
  rplS (Ccel_0714): LSU ribosomal protein L19p

Regulon: L19_leader regulon
Biological process: Ribosome biogenesis
Regulator family: RF00556
Regulog: L19_leader - Clostridiaceae
